Possible Homo sapiens genes, matched automatically to the figure's text: HDAC3, ADAMTS5, IL1B

Caption: Schematic diagram of the mechanisms about the role of HDAC3/NF-kappaB pathway in pathogenesis and exercise therapy of OA. Moderate-intensity of exercise can inhibit nuclear translocation of HDAC3/NF-kappaB complex, leading to decreased expression of inflammatory proteins. Meanwhile, the HDAC3 inhibitor RGFP966 could also alleviate inflammation response in OA through HDAC3/NF-kappaB pathway in vivo and in vitro.
Paper: The Therapeutic Effects of Treadmill Exercise on Osteoarthritis in Rats by Inhibiting the HDAC3/NF-KappaB Pathway in vivo and in vitro. He Zhang, et al. Front Physiol. 2019;10:1060. PMC6710443, F10
Pathway figure: Schematic diagram of the mechanisms about the role of HDAC3/NF-kappaB pathway in pathogenesis and exercise therapy of OA
